inosine, adenosine, and guanine nucleoside hydrolase (EC 3.2.2.1): catalytic mechanism

Nucleoside hydrolases (NH's) are members of the purine salvage pathway that tend to scavenge purines from their environment. The NH of of parasite, Trypanosoma vivax, catalyses the cleavage (hydrolysis) of the N-glycosidic bond between the anomeric carbon of ribose and the purine base in (specifically) inosine, adenosine, and guanine (an IAG-NH). This specificity is via an aromatic face-to-face stacking intercation, rather than general acid catalysis. IAG-NH's represent potential targets for antiobiotic development and cancer therapy.
Reference protein: Q9GPQ4
Reaction: water (CHEBI:15377) + inosine (CHEBI:17596) => D-ribofuranose (CHEBI:47013) + hypoxanthine (CHEBI:17368)

Catalytic residues:
- Asn186 (Asn186 in PDB 1hoz chain A, CATH 3.90.245.10): activator, electrostatic stabiliser
- Asp261 (Asp261 in PDB 1hoz chain A, CATH 3.90.245.10): metal ligand
- Asp40 (Asp40 in PDB 1hoz chain A, CATH 3.90.245.10): activator
- Trp260 (Trp260 in PDB 1hoz chain A, CATH 3.90.245.10): activator, electrostatic stabiliser
- Asp15 (Asp15 in PDB 1hoz chain A, CATH 3.90.245.10): metal ligand
- Asp10 (Asp10 in PDB 1hoz chain A, CATH 3.90.245.10): metal ligand, proton shuttle (general acid/base)
- Thr137 (Thr137 in PDB 1hoz chain A, CATH 3.90.245.10): metal ligand
- Trp83 (Trp83 in PDB 1hoz chain A, CATH 3.90.245.10): activator

Mechanism proposal 1 (rating 3 of 3): The catalytic reaction involves cleavage of the N-glycosidic bond between ribose and the purine base of the substrate. fast hydrolysis of the substrate scissile bond is followed by a slow, two-step release of ribose and a conformational change of the enzyme-ribose complex. The enzyme binds to the pyridine base of the substrate between the aromatic side chains of Trp 83 and Trp 260, resulting in a face-to-face stacking arrangement. This raises the pKa of the aromatic substrate, and hence promotes protonation of the purine ring by elevating its basicity. N7 protonation of the substrate from bulk solvent occurs since the solvent water is hydrogen bonded to the substrate N7. This results in quaternization of N in the substrate, and induces a positive charge in the purine ring, giving a chemically activated leaving group. Therefore the water molecule acts as a general acid to protonate the departing nucleobase anion. The N7-bonded water is in turn hydrogen bonded to waters in a channel. The soft, electron rich indole ring of Trp 260 stabilises the positive charge on the N. The activated purine ring is now a good leaving group. A ribooxocarbenium ion-like transition state is formed. The hydrolysis of the scissile bond is by a calcium-bound water molecule, Wat 1, which is hydrogen bonded to the general base, Asp 10, and the amide group of Asn 186. The side chain of Asp 10 is hydrogen bonded to the nucleophilic water. This Asp 10 acts as a general base by abstracting a proton form Wat 1, activating it towards nucleophilic attack of the scissile bond. The Asn 186 side chain carbonyl stabilises the transition state by migrating closer to the O4' and its amide -NH hydrogen bonds to O3' of the substrate. Cleavage of the N-glycosidic bond occurs, and there is a conformational change of the enzyme-ribose complex. The ribose product is released from the active site, regenerating the enzyme.
Step 1. 
References: Transition-state Complex of the Purine-specific Nucleoside Hydrolase of T.vivax: Enzyme Conformational Changes and Implications for Catalysis (PMID:16630632); Leaving Group Activation by Aromatic Stacking: An Alternative to General Acid Catalysis (PMID:15050818); Enzyme-Substrate Interactions in the Purine-specific Nucleoside Hydrolase from Trypanosoma vivax (PMID:11854281); Crystal structures of T. vivax nucleoside hydrolase in complex with new potent and specific inhibitors (PMID:19281874); Mechanistic Insights into the Rate-Limiting Step in Purine-Specific Nucleoside Hydrolase (PMID:26575755); Structure and function of a novel purine specific nucleoside hydrolase from Trypanosoma vivax11Edited by R. Huber (PMID:11292348); Structures of purine nucleosidase fromTrypanosoma bruceibound to isozyme-specific trypanocidals and a novel metalorganic inhibitor (PMID:23897478); Computational Study of IAG-Nucleoside Hydrolase: Determination of the Preferred Ground State Conformation and the Role of Active Site Residues† (PMID:15909995)
